Organism: Clostridium botulinum (strain 657 / Type Ba4)

Sub-pathway: AMP from ADP
Step 1 of 1: Adenylate kinase, gene adk (CLJ_B3768), UniProt C3KVN0, EC 2.7.4.3
  AMP + ATP = 2 ADP [RHEA:12973]
  Location: Cytoplasm
  Evidence for the pathway: by sequence model

Pathway: AMP biosynthesis via salvage pathway (purine metabolism) in Clostridium botulinum (strain 657 / Type Ba4).
